MNXR196931: reaction in the MetaNetX namespace

Reaction: S-adenosyl-L-homocysteine + 5-hydroxyanthrotainin + H(+) = S-adenosyl-L-methionine + 5-hydroxy-desmethylanthrotainin
Mass and charge balanced.
Compounds:
- S-adenosyl-L-homocysteine (MNXM1102167; chebi:57856), C14H20N6O5S, charge 0, SMILES NC1=NC=NC2=C1N=CN2[C@@H]1O[C@H](CSCC[C@H]([NH3+])C(=O)[O-])[C@@H](O)[C@H]1O
- 5-hydroxyanthrotainin (MNXM1368223; metacycM:CPD-17875), C20H16NO10, charge -1, SMILES COC1=CC(O)=C2C(=C1)C=C1C(=C2O)C(=O)[C@]2(O)C(=O)C(C(N)=O)=C([O-])C[C@]2(O)[C@H]1O
- H(+) (MNXM1; mnx:PROTON), H, charge 1, SMILES [H+]
- S-adenosyl-L-methionine (MNXM1363767; chebi:59789), C15H23N6O5S, charge 1, SMILES C[S+](CC[C@H]([NH3+])C(=O)[O-])C[C@H]1O[C@@H](N2C=NC3=C2N=CN=C3N)[C@H](O)[C@@H]1O
- 5-hydroxy-desmethylanthrotainin (MNXM1368220; metacycM:CPD-17874), C19H14NO10, charge -1, SMILES NC(=O)C1=C([O-])C[C@]2(O)[C@@H](O)C3=CC4=CC(O)=CC(O)=C4C(O)=C3C(=O)[C@]2(O)C1=O
EC numbers: 2.1.1

The same reaction in each source database:
- MetaCyc RXN-16581: S-adenosyl-L-methionine + 5-hydroxy-desmethylanthrotainin => 5-hydroxyanthrotainin + S-adenosyl-L-homocysteine + H+
